A mathematical model

Component uninfected
  values: lambda = 1 first order rate constant, d = 0.01 first order rate constant, x = 100
  d(x)/dtime = lambda - d * x - beta * x * v
Component infected
  values: beta = 0.02 first order rate constant, a = 0.5 first order rate constant, p = 1 first order rate constant, y = 0
  d(y)/dtime = beta * x * v - a * y - p * y * z
Component virus
  values: k = 1 first order rate constant, u = 1 first order rate constant, v = 10
  d(v)/dtime = k * y - u * v
Component CTL
  values: c = 1 first order rate constant, b = 0.05 first order rate constant, z = 1
  d(z)/dtime = c * y * z - b * z

This is Population dynamics of immune responses to persistent viruses (CellML model, repository ModelEngineering/ExplorerSB).

Publication: PMID 8600540

This model has been built with the differential expressions in Nowak's 1996 paper for population dynamics of immune responses to persistent viruses and is known to run in PCEnv and COR. The units have been checked and they are consistent. This particular CellML model is the 2nd model out of the 3 outlined in the paper. Note that the figures in the paper display the logged varibale values, and also certain parameters are unspecified and are left for the modeller to decide. Current parameterization portrays the interaction of uninfected cells x, infected cells y, free virus particles v, and CTL response z (model 2).
Abstract: Mathematical models, which are based on a firm understanding of biological interactions, can provide nonintuitive insights into the dynamics of host responses to infectious agents and can suggest new avenues for experimentation. Here, a simple mathematical approach is developed to explore the relation between antiviral immune responses, virus load, and virus diversity. The model results are compared to data on cytotoxic T cell responses and viral diversity in infections with the human T cell leukemia virus (HTLV-1) and the human immunodeficiency virus (HIV-1).
Population dynamics of immune responses to persistent viruses, Nowak, MA and Bangham, CR, 1996, Science, 272, 74-79 PubMed ID: 8600540